A simplified narrative scenario model of uncontrolled dysregulated DAMP-promoted pathways in light of the exposome and AOP concepts
Role of Damage-Associated Molecular Patterns in Light of Modern Environmental Research: A Tautological Approach. Walter Gottlieb Land. Int J Environ Res. 2020 Aug 9 :1-22. PMC7415330, F7

Schematic representation of a simplified narrative scenario model of uncontrolled dysregulated DAMP-promoted pathways in light of the exposome and AOP concepts. The figure illustrates the sequelae of key events proposed to leading to fibrotic disorders (organ fibrosis), reflecting the adverse outcome. The stress/injury → DAMP-promoted dysregulated pathways leading to immune diseases start with the sequelae of events (MIE → KE3→n) as described for the controlled pathway (Fig. ). However, instead of proceeding to homeostatic events, the DAMP-induced pathways now provoke “pathogenic” KEs key events resulting in an AO in terms of fibrotic disorders. The triggering “aberrant” event is the fifth KE that refers to (uncontrolled) chronic inflammation as characterized by the failure of an inflammation-resolution response (= “nonresolving inflammation”), proceeding to fibrogenic responses (fibrogenesis). The adverse outcome refers to complete organ fibrosis associated with typical organ-specific clinical symptoms. AO adverse outcome, DAMPs damage-associated molecular patterns, ECM extracellular matrix, HSCs hepatic stellate cells, KE key event, KER key event relationship, MAMPs microbe-associated molecular patterns, MIE molecular initiating event, PRMs pattern recognition molecules, SAMPs suppressing DAMPs, TGF-β transforming growth factor-beta.Source: Land ()

Text mining of the figure suggests these Homo sapiens genes: PCNT, TGFB1, TGFB2, TGFB3
